A biosynthetic gene cluster
Organism: Penicillium sp. YT-2016 (NCBI taxon 1813945)
Biosynthetic class: NRPS, Type I
Locus: KU695586.1, positions 1-17174. Evidence linking the locus to the compound: Knock-out studies
Annotation: completeness unknown, quality questionable.

Genes, in cluster order
AMQ36132.1 (2179 aa, + strand): PsyA. predicted role: biosynthetic; domain order AMP-binding - PCP - Condensation_DCL - AMP-binding - PCP - Condensation_DCL
AMQ36133.1 (503 aa, - strand): PsyB. predicted role: biosynthetic, additional; domains p450
AMQ36134.1 (1175 aa, + strand): PsyC. predicted role: biosynthetic; domain order AMP-binding - PCP - Condensation_DCL

References: PMID 26956794

This cluster makes psychrophilin D, psychrophilin H, psychrophilin F, psychrophilin C and 5 more (MIBiG BGC0002617).

Compounds
psychrophilin D: SMILES CC(C)C[C@H]1C(=O)NC2=CC=CC=C2C(=O)N3C=C(C[C@@H](C(=O)N1)[N+](=O)[O-])C4=CC=CC=C43; database ids npatlas:NPA002922
psychrophilin H: SMILES CC(=O)N(C)[C@H]1[C@@H](C2=CN(C3=C2C(=CC=C3)O)C(=O)C4=CC=CC=C4NC(=O)[C@@H]5CCCN5C1=O)O; database ids npatlas:NPA005870
psychrophilin F: SMILES CC(=O)N(C)[C@H]1CC2=CN(C3=CC=CC=C23)C(=O)C4=CC=CC=C4NC(=O)[C@@H]5CCCN5C1=O; database ids npatlas:NPA006028
psychrophilin C: SMILES C[C@H]1C(=O)NC2=CC=CC=C2C(=O)N3C=C(C[C@@H](C(=O)N1)[N+](=O)[O-])C4=CC=CC=C43; database ids npatlas:NPA010429
psychrophilin G: SMILES CC(=O)N(C)[C@H]1[C@@H](C2=CN(C3=CC=CC=C32)C(=O)C4=CC=CC=C4NC(=O)[C@@H]5CCCN5C1=O)O; database ids npatlas:NPA012074
psychrophilin E: SMILES CC(=O)N[C@@H]1CC2=CN(C3=CC=CC=C23)C(=O)C4=CC=CC=C4NC(=O)[C@@H]5CCCN5C1=O; database ids npatlas:NPA013921
psychrophilin A: SMILES C1C[C@H]2C(=O)NC3=CC=CC=C3C(=O)N4C=C(C[C@@H](C(=O)N2C1)[N+](=O)[O-])C5=CC=CC=C54; database ids npatlas:NPA017049
psychrophilin B: SMILES CC(C)[C@H]1C(=O)NC2=CC=CC=C2C(=O)N3C=C(C[C@@H](C(=O)N1)[N+](=O)[O-])C4=CC=CC=C43; database ids npatlas:NPA018735
psychrophilin I: SMILES CC(C)[C@H]1C(=O)NC2=CC=CC=C2C(=O)N3C=C(C[C@@H](C(=O)N1)N)C4=CC=CC=C43; database ids npatlas:NPA021508